Caption: Overview of fatty acid metabolism for the production of its based chemicals in Y. lipolytica. Different colored arrows are used to represent different metabolic pathways; black, de novo fatty acid metabolic pathway; green, acetate metabolic pathway; red, glycerol metabolic pathway; dark red, heterologous lipid metabolic pathway; purple, ex novo fatty acid metabolic pathway; blue, heterologous alkane metabolic pathway. Pathway localization with respect to specific subcellular organelles are also depicted. ER, endoplasmic reticulum; PER, peroxisome; MIT, mitochondria; TCA cycle, tricarboxylic acid cycle; DHAP, dihydroxyacetone phosphate; GA3P, glycerol-3-phosphate; iCit, isocitrate; α-KG, α-ketoglutarate; Suc, succinate; Fum, fumarate; Mal, malate; OAA, oxaloacetate; FAS, fatty acid synthase; EFA, essential fatty acid; FFA, free fatty acid; FAEEs, fatty acid ethyl esters.
Paper: Yarrowia lipolytica as an Oleaginous Platform for the Production of Value-Added Fatty Acid-Based Bioproducts. Huhu Liu, et al. Front Microbiol. 2020;11:608662. PMC7813756, F1
Pathway figure: Fatty acid metabolism for the production of its based chemicals in Y
